Caption: Metabolic pathways between the V.SC and NV.SC groups. a Metabolic pathways are presented according to the P value calculated by metabolic pathway enrichment analysis (MPEA). b The metabolite regulatory network of the glycerolipid metabolism pathway. c The metabolite regulatory network of the phenylalanine, tyrosine and tryptophan biosynthesis pathway. V.SC: schizophrenia patients with violence; NV.SC: schizophrenia patients without violence
Paper: Dysregulation of amino acids and lipids metabolism in schizophrenia with violence. Xiacan Chen, et al. BMC Psychiatry. 2020;20:97. PMC7055102, Fig. 3
Pathway figure: Metabolic pathways between the V.SC and NV.SC groups
